C1y-C2b:C1z-*:C1y+N1a-C1c+N2a; N1a-N2a:*-*:C1y-C2b; O2x-O1a:C1z-*:C1y-C1c
KEGG reaction class RC01560 (atom-type changes at the reaction centre, the different atoms and the matched atoms)

[Substrate-product pairs]
- Aminofructose 6-phosphate / Iminoerythrose 4-phosphate

[Reactions]
- Aminofructose 6-phosphate + D-Ribose 5-phosphate <=> Iminoerythrose 4-phosphate + Sedoheptulose 7-phosphate (R06590)
